Crinasiadine
KEGG compound C10583

[Properties]
- Formula: C14H9NO3
- Exact mass: 239.0582
- Mol weight: 239.23

[Cross-references]
- CAS: 40141-86-4
- PubChem: 12766
- ChEBI: 3915
- KNApSAcK: C00002328
- NIKKAJI: J2.078.307I
